Regulator: CCL3 (C-C motif chemokine ligand 3)
Species: Homo sapiens
Database: CollecTRI2
Regulator class: other regulator or complex
Content: signed links from curated resources and from text mining of abstracts (ExTRI2); counts in brackets are statements of an increase or a decrease

Activated targets (4):
- SELE (selectin E): GOA
- TNF (tumor necrosis factor): GOA
- MBP (myelin basic protein): GOA
- ITGAM (integrin subunit alpha M): GOA

Repressed targets (2):
- SP7 (Sp7 transcription factor): GOA
- BGLAP (bone gamma-carboxyglutamate protein): GOA
